Binding, Tubulin leads to Disruption, Microtubule dynamics
Key event relationship 714, AOP-Wiki
Upstream event: Binding, Tubulin
Downstream event: Disruption, Microtubule dynamics

Taxa (evidence): Homo sapiens (moderate), mouse (high), Xenopus laevis (low)
Life stages: All life stages (high)
Sex: Mixed (high)

Part of:
- Chemical binding to tubulin in oocytes leading to aneuploid offspring (AOP 106)

Description:
Chemicals that bind to tubulin on colchicine or vinca domain directly interfere with the addition of new tubulin dimers to the microtubules. The result of this process is a net loss of microtubules (i.e., microtubule depolymerization).

Weight of evidence:
Strong based on biological plausibility and available empirical data. There is no uncertainty.

Biological plausibility:
The weight of evidence for this KER is strong. The majority of work for this KER has been derived from research on the prototypical chemical colchicine; however, information is also available for other chemicals such as podophillotoxin, vinblastin, and colcemid. There is high biological plausibility for the binding of colchicine to tubulin leading to microtubule depolymerization, which is one of the most studied chemical interactions with a biological molecule [Margolis and Wilson, 1977; Garland, 1978; Ravelli et al., 2004]. There is extensive understanding of the chemistry of both the binding interactions and the subsequent interference with microtubule dynamics. Depolymerization following colchicine exposure has been measured in frog and mouse eggs, and in human cells, including eggs, in culture [Salmon et al., 1984; Wilson et al., 1984; Ibanez et al., 2003; Liu et al., 2010].

Empirical evidence:
The stoichiometry of colchicine binding to tubulin dimers is well established. Empirical evidence shows that approximately 50% inhibition of microtubule assembly occurs when half of the tubulin dimers are bound by colchicine [Margolis et al., 1980] indicating concordance in the response between the number of bound dimers and degree of depolymerization. Colchicine binding in vitro occurs within minutes of exposure and this timing is concordant with microtubule depolymerization [Margolis and Wilson, 1977]. Colchicine binds to tubulin with an average affinity constant of 10E-6 to 10E-7/M at 37 degrees Celsius. The half-life of the binding site is up to 7.5 hours [Hastie 1991; Bhattacharyya et al. 2008] and is concordant with effects on depolymerization and recovery [Margolis and Wilson, 1977].
A concentration of 2.5 μM of colchicine is needed to inhibit microtubule polymerization by 50% [Zavala et al., 1980] and the ability of new chemicals to induce this effect is benchmarked against this value. For example, the IC50 of the tubulin-binding chemical combretastatin A-4 is 1.2 μM [Pettit et al., 1998]. Specificity for tubulin binding is also measured by incubation of tubulin extract with the test chemical in the presence and absence of colchicine. For example, co-incubation of colchicine and the potent microtubule inhibitor podophyllotoxin yields a Ki of 3.3 x 10-06 M [Margolis et al., 1980]. Binding constants and resulting effects of depolymerization have been established for at least 20 agents.
Brunner et al. [1991] tested the effects of 10 chemicals on brain tubulin assembly and disassembly in vitro. Tubulin disassembly is monitored for 30-40 minutes following chemical exposure. The 10 chemicals were all compared relative to colchicine as a measure of potency in tubulin binding. Five chemicals (colchicine, vinblastine, thimerosal, thiabendazole, and chloral hydrate) inhibited tubulin polymerization, however, effective concentrations varied by a factor of 30,000 among them. In fact, the concentrations needed to reduce by 30% the steady state of tubulin polymerization were: 0.002 mM for colchicine and vinblastine, 0.03 mM for thimerosal, 0.05 mM for thiabendazole and 60 mM for chloral hydrate. Furthermore, except for chloral hydrate, these compounds also induced a dose-dependent decline in polymerization velocity. Wallin and Hartley-Asp [1993] tested the same 10 chemicals for effects on the assembly of bovine microtubules and reported similar results to those of Brunner et al [1991] although some differences in potencies were also noted.
Salmon et al. [1984] showed that in sea urchins, injection of colchicine or colcemid at final intracellular concentrations of 0.1-3.0 mM leads to a rapid microtubule depolymerization throughout the central spindle and aster. Microtubule concentration in the central half-spindle decreased exponentially to 10% of its initial value within ~20 s. For both colchicine and colcemid, the rate of microtubule depolymerization below 0.1 mM was concentration dependent. In addition, they show that increasing doses of colchicine lead to reductions in the amount of time necessary to detect microtubule depolymerization. As a control, lumicolchicine (which does not bind to tubulin with high affinity) had no effect on microtubule polymerization at intracellular concentrations of 0.5 mM.

Uncertainties and inconsistencies:
No apparent uncertainties or inconsistencies. This KER is biologically plausible and broadly accepted. Indeed, in vitro assays to measure tubulin depolymerization are well standardized and represent the gold standard to determine whether a chemical is binding to tubulin.

Known modulating factors:
Microtubules assembled in vitro contain several minor protein components that have been referred to as microtubule-associated proteins (MAPs). Several of these proteins are believed to play a role in the microtubule assembly process [Kakiu & Sato, 2016]. MAPs have been shown to inhibit colchicine binding to tubulin in a competitive manner. In contrast, Mg2+, which also induces microtubule assembly in vitro, had no effect on colchicine binding to tubulin [Nunez J et al. 1978].

Quantitative understanding:
As described above, the quantitative relationship is well established for colchicine, and other chemicals are benchmarked against this chemical [Brunner et al., 1991]. Microtubule assembly is inhibited by approximately 50% when half of the tubulin dimers are bound by colchicine [Margolis et al., 1980], and a concentration of 2.5 μM of colchicine is needed to inhibit microtubule polymerization by 50% [Zavala et al., 1980].

Response-response relationship:
Microtubule assembly is inhibited by approximately 50% when half of the tubulin dimers are bound by colchicine [Margolis et al., 1980], and a concentration of 2.5 μM of colchicine is needed to inhibit microtubule polymerization by 50% [Zavala et al., 1980].

Time scale:
Colchicine binds slowly to tubulin, in contrast to Combretastatin A4, which binds in a relatively fast, temperature-dependent manner. The rate of Colchicine binding has a rate constant of ~102 M-1 s-1 as determined by an isotopic labeling technique [Gaarland D.L. 1978]. Hovever, colchicine dissociates from tubulin over 100 times slower than combretastatin A-4, with a half.life of 405 min at 37 °C, compared to 3.6 min of CA4 [Lin et al. 1989].

Feedback loops:
To our knowledge, there are no feedback loops influencing this KER.

Taxonomic applicability:
This KER has been demonstrated in multiple species including sea urchins, frogs, mice, rats, cows, and human cells in culture.

References:
Bhattacharyya B, Panda D, Gupta S, Banerjee M. 2008. Anti-mitotic activity of colchicine and the structural basis for its interaction with tubulin. Med Res Rev 28:155-183.
Brunner M, Albertini S, Würgler FE. 1991. Effects of 10 known or suspected spindle poisons in the in vitro porcine brain tubulin assembly assay. Mutagen 6:65-70.
Garland DL. 1978. Kinetics and mechanism of colchicine binding to tubulin: Evidence for ligand-induced conformational change. Biochemistry 17:4266–4272.
Hastie SB. 1991. Interaction of colchicine with tubulin. Pharmacol Ther 51:377-401.
Kakui Y, Sato M. 2016. Differentiating the roles of microtubule-associated proteins at meiotic kinetochores during chromosome segregation. Chromosoma 125:309-320.
Ibanez E, Albertini DF, Overstrom EW. 2003. Demecolcine-induced oocyte enucleation for somatic cell cloning: Coordination between cell-cycle egress, kinetics of cortical cytoskeletal interactions, and second polar body extrusion. Biol Reprod 68:1249–1258.
Linn CM, Ho HH, Pettit GR, Hamel E. 1989. Antimitotic natural products combretastatin A-4 ad combretastatin A: studies on the mechanism of their inhibition of the binding of colchicine to tubulin. Biochemistry 28:6984-6991.
Liu S, Li Y, Feng HL, Yan JH, Li M, Ma SY, Chen ZJ. 2010. Dynamic modulation of cytoskeleton during in vitro maturation in human oocytes. Am J Obstet Gynecol 203:151.e151–157.
Nunez J, Fellous A, Francon J, Lennon AN. 1978. Competitive inhibition of colchicine binding to tubulin by microtubule-associated proteins. Proc Natl Acad Sci USA 76:86-90.
Margolis RL, Wilson L. 1977. Addition of colchicine-tubulin complex to microtubule ends: the mechanism of substoichiometric colchicine poisoning. Proc Natl Acad Sci U S A 74:3466-3470.
Margolis RL, Rauch CT, Wilson L. 1980. Mechanism of colchicine-dimer addition to microtubule polymerization mechanism. Biochemistry 19:5550-5557.
Pettit GR, Toki B, Herald DL, Verdier-Pinard P, Boyd MR, Hamel E, Pettit RK. 1998. Antineoplastic agents. 379. Synthesis of phenstatin phosphate. J Med Chem 41:1688-1695.
Ravelli RB, Gigant B, Curmi PA, Jourdain I, Lachkar S, Sobel A, Knossow M. 2004. Insight into tubulin regulation from a complex with colchicine and a stathmin-like domain. Nature 428:198–202.
Salmon ED, McKeel M, Hays T. 1984. Rapid rate of tubulin dissociation from microtubules in the mitotic spindle in vivo measured by blocking polymerization with colchicine. J Cell Biol 99:1066–1075.
Wallin M, Hartley-Asp B. 1993. Effects of potential aneuploidy inducing agents on microtubule assembly in vitro. Mutat Res 287:17-22.
Wilson L, Miller HP, Pfeffer TA, Sullivan KF, Detrich HW,3. 1984. Colchicine-binding activity distinguishes sea urchin egg and outer doublet tubulins. J Cell Biol 99:37–41